Vinorelbine
Mus musculus, Comparative Toxicogenomics Database, MeSH D000077235

Vinorelbine results in increased expression of protein:
- Bub3 (PMID 38851359)

Interactions in context:
- [Cisplatin co-treated with Vinorelbine] results in increased activity of CASP3 protein (PMID 21544650)
- [Cisplatin co-treated with Vinorelbine] results in decreased expression of CASP7 mRNA (PMID 21544650)
- [Cisplatin co-treated with Vinorelbine] results in decreased expression of CD40LG mRNA (PMID 21544650)
- [Cisplatin co-treated with Vinorelbine] results in increased expression of FAS protein (PMID 21544650)
- [Cisplatin co-treated with Vinorelbine] results in decreased expression of FASL mRNA (PMID 21544650)
- [Cisplatin co-treated with Vinorelbine] results in decreased expression of IL10 mRNA (PMID 21544650)
- [Cisplatin co-treated with Vinorelbine] results in increased expression of IL7 protein (PMID 21544650)
- [Cisplatin co-treated with Vinorelbine] results in decreased expression of LHX4 mRNA (PMID 21544650)
- [Cisplatin co-treated with Vinorelbine] results in decreased expression of NAIP1 mRNA (PMID 21544650)
- [Cisplatin co-treated with Vinorelbine] results in decreased expression of PAK5 mRNA (PMID 21544650)
- [Cisplatin co-treated with Vinorelbine] results in decreased expression of TNF mRNA (PMID 21544650)
- [Cisplatin co-treated with Vinorelbine] results in decreased expression of TRAF1 mRNA (PMID 21544650)

Effects on cell and tissue processes:
- Vinorelbine affects anaphase-promoting complex assembly, in Oocytes (PMID 38851359)
- [Vinorelbine affects female meiosis I] which affects chromosome segregation, in Oocytes (PMID 38851359)
- Vinorelbine affects female meiosis chromosome segregation, in Oocytes (PMID 38851359)
- Vinorelbine affects female meiosis I, in Oocytes (PMID 38851359)
- [Vinorelbine affects female meiosis I] which affects polar body extrusion after meiotic divisions, in Oocytes (PMID 38851359)
- [Vinorelbine affects female meiosis I] which affects spindle assembly, in Oocytes (PMID 38851359)
- [Vinorelbine affects female meiosis I] which results in decreased meiotic metaphase I, in Oocytes (PMID 38851359)
- Vinorelbine affects oocyte maturation, in Oocytes (PMID 38851359)
- 2-(4-morpholinoanilino)-6-cyclohexylaminopurine inhibits the reaction [Vinorelbine affects polar body extrusion after meiotic divisions], in Oocytes (PMID 38851359)
- Vinorelbine affects polar body extrusion after meiotic divisions, in Polar Bodies (PMID 38851359)
- Vinorelbine results in decreased retinoic acid receptor signaling pathway, in Embryo, Mammalian, Mesoderm, Multipotent Stem Cells (PMID 31652400)
- Vinorelbine results in decreased smoothened signaling pathway, in 3T3 Cells (PMID 31652400)
- Vinorelbine affects spindle assembly, in Oocytes (PMID 38851359)
